Diverse Roles of NETosis in the Pathogenesis of Lupus
Diverse Roles of NETosis in the Pathogenesis of Lupus. Meiying Wang, et al. Front Immunol. 2022;13:895216. PMC9170953, F4

Diverse mechanisms of NETs’ role in pathogenesis of lupus. (A) NET formation starts with the activation of neutrophils through triggering of stimuli, which activate NADPH and mitochondria pathway. The latter promotes the citrullination of histone and facilitates their interaction with DNA. NETs are enriched in oxidized mitochondrial DNA, LL37 and HMGB1. (B) The extruded DNA from NETs is highly immunogenic. It activates plasmacytoid dendritic cells via TLR9 signaling, leading to the production of IFN-α. LL37-DNA complexes and DNA–HMGB1 complexes directly trigger polyclonal B cell activation via TLR9 or TLR7/9 and produce autoAbs. Both IFN-α and immune complex activate neutrophils, lead to more NETs formation and a positive feedback cycle. NETs can also have a direct cytotoxic effect on renal epithelial and endothelial cells via the externalization of histones, and therefore lead to epithelial-mesenchymal transition (EMT), endothelial-mesenchymal transition (Endo-MT). Abs, antibodies; EMT, epithelial-mesenchymal transition; Endo-MT, endothelial-mesenchymal transition; HMGB1, high-mobility group box 1; IFN, interferon; NADPH, nicotinamide adenine dinucleotide phosphate hydrogen; NET, neutrophil extracellular trap; PAD, peptidyl arginase deaminase; ROS, reactive oxygen species; TLR, toll-like receptor.

Candidate Homo sapiens genes, from OCR of the figure and alias matching: TLR9, HMGB1, TLR7
Candidate Mus musculus genes, from OCR of the figure and alias matching: Ifna, Tlr9, Hmgb1, Tlr7
